Pathway figure: L-ornithine biosynthesis metabolic pathways in C
Paper: Recent Advances of L-ornithine Biosynthesis in Metabolically Engineered Corynebacterium glutamicum. Xiao-Yu Wu, et al. Front Bioeng Biotechnol. 2019;7:440. PMC6962107, Figure 2
Text mining of the figure suggests these Homo sapiens genes: PTS, TKT, CAT

Caption: L-ornithine biosynthesis metabolic pathways in C. glutamicum and strategies to improve L-ornithine accumulation. The red× represented this pathway were inactivated. The blue font and arrows represented that pathways were attenuated. The green font and arrows indicated that pathways were overexpressed. The genes encoding enzymes involved in catalytically relevant reactions.
